Kinetic measurements of one enzymatic reaction
Rattus norvegicus: sepiapterin reductase (EC 1.1.1.153), Spr (P18297). Source: Carbonyl reductase activity of sepiapterin reductase from rat erythrocytes (PMID 3904835).
  forward direction; tissue erythrocyte; rate law Michaelis-Menten; pH 6.4, 25 °C; Vmax/Km(Propiophenone) 0.01667 l g^-1 s^-1, concentration(NADPH) 0.0001 M, Km(Propiophenone) 0.00014 ± 2e-05 M, Vmax 2.333e-06 ± 1.667e-07 mol s^-1 g^-1

Reaction: H+ + NADPH + Propiophenone <-> Unknown + NADP+ (SABIO-RK)
MetaNetX Reaction: MNXR133808